RASGRF2 (Ras protein-specific guanine nucleotide-releasing factor 2)
Signalling relations curated in SPIKE. Organism: Homo sapiens.

Member of: RASGEFs (family); GEFs (family)
Interacts with: SLK [PMID 17474147]; NCK1 [PMID 17474147]; AHSA1 [PMID 17474147]; MTTP [PMID 17474147]; NCOA1 [PMID 17474147]; PANK2 (IP) [PMID 17353931]; PIK3R1 [PMID 17474147]